A KEGG ortholog group

[Functional classification]
- KEGG Orthology (KO) > Not Included in Pathway or Brite > Unclassified: genetic information processing > Viral proteins

Name of this ortholog: African swine fever virus helicase
KEGG ortholog K26853
